Atp7a (MGI:MGI:99400)
Organism: Mus musculus
Type: Gene Ontology causal activity model

Annotated activities:
- Atp7a has P-type monovalent copper transporter activity [PMID 15634671]
- Atp7a has copper ion transmembrane transporter activity; occurs in fibroblast [PMID 10332039]
- Atp7a acts causally upstream of or within elastic fiber assembly (occurs in skin) [PMID 20889]
- Atp7a acts causally upstream of or within intracellular copper ion homeostasis (occurs in intestine) [PMID 4858102, PMID 564942, PMID 573617]
- Atp7a acts causally upstream of or within regulation of oxidative phosphorylation [PMID 8550574]
- Atp7a acts causally upstream of or within intracellular copper ion homeostasis (occurs in liver) [MGI:MGI:60964, PMID 27591, PMID 4858102, PMID 564942, PMID 573617, PMID 6685755, PMID 7197928, PMID 7688531, PMID 7873696, PMID 8025644]
- Atp7a acts causally upstream of or within intracellular copper ion homeostasis (occurs in brain) [PMID 11311799, PMID 4858102, PMID 573617, PMID 7197928, PMID 7873696]
- Atp7a acts causally upstream of or within obsolete tyrosine metabolic process (occurs in brain) [PMID 4147174]
- Atp7a acts causally upstream of or within intracellular copper ion homeostasis (occurs in spleen) [MGI:MGI:60964, PMID 7197928]
- Atp7a acts causally upstream of or within intracellular copper ion homeostasis (occurs in metanephros) [MGI:MGI:60964, PMID 3674914, PMID 571898, PMID 573617, PMID 6685755, PMID 7197928]
- Atp7a acts causally upstream of or within positive regulation of cytochrome-c oxidase activity [MGI:MGI:60964, PMID 10098864]
- Atp7a acts causally upstream of or within intracellular copper ion homeostasis (occurs in telencephalon) [MGI:MGI:60964]
- Atp7a acts causally upstream of or within blood vessel development (occurs in aorta) [PMID 1115218]
- Atp7a acts causally upstream of or within epinephrine metabolic process (occurs in brain) [MGI:MGI:71923]
- Atp7a acts causally upstream of or within copper ion transport [PMID 15634671]
- Atp7a acts causally upstream of or within serotonin metabolic process (occurs in diencephalon) [PMID 8174230]
- Atp7a acts causally upstream of or within regulation of gene expression (occurs in brain; input Bcl2) [PMID 11311799]
- Atp7a acts causally upstream of or within copper ion import (occurs in gut) [PMID 7197928]
- Atp7a acts causally upstream of or within glycoprotein biosynthetic process (occurs in fibroblast) [PMID 8096378]
- Atp7a acts causally upstream of or within intracellular copper ion homeostasis (occurs in skin) [PMID 3674914, PMID 7197928]
- Atp7a acts causally upstream of or within neuron projection morphogenesis [PMID 8174230]
- Atp7a acts causally upstream of or within positive regulation of catalytic activity (input Lox) [PMID 14140, PMID 8096378]
- Atp7a acts causally upstream of or within T-helper cell differentiation (results in acquisition of features of CD4-positive helper T cell) [PMID 8434133]
- Atp7a acts causally upstream of or within intracellular copper ion homeostasis (occurs in brain; occurs in CNS neuron (sensu Vertebrata)) [PMID 9686356]
- Atp7a acts causally upstream of or within blood vessel development (occurs in cerebral artery) [PMID 10632785]
- Atp7a acts causally upstream of or within lung alveolus development (results in development of lung alveolus) [PMID 937819]
- Atp7a acts causally upstream of or within collagen fibril organization (occurs in skin) [PMID 20889, PMID 4808708]
- Atp7a acts causally upstream of or within intracellular copper ion homeostasis (occurs in renal proximal tubule) [PMID 9686356]
- Atp7a acts causally upstream of or within positive regulation of catalytic activity (input Pam) [PMID 12488345]
- Atp7a acts causally upstream of or within norepinephrine metabolic process (occurs in brain) [PMID 4147174]
- Atp7a acts causally upstream of or within detoxification of copper ion [PMID 7509170]
- Atp7a acts causally upstream of or within dopamine metabolic process (occurs in brainstem) [PMID 8174230]
- Atp7a acts causally upstream of or within negative regulation of neuron apoptotic process (occurs in hippocampus) [PMID 17003121]
- Atp7a acts causally upstream of or within dendrite morphogenesis (occurs in cerebellum; occurs in Purkinje cell) [PMID 2473662]
- Atp7a acts causally upstream of or within serotonin metabolic process (occurs in cerebral cortex) [PMID 8174230]
- Atp7a acts causally upstream of or within hindlimb morphogenesis [MGI:MGI:61157]
- Atp7a acts causally upstream of or within dendrite morphogenesis (occurs in pyramidal neuron; occurs in cortical layer V) [PMID 2473662]
- Atp7a acts causally upstream of or within locomotory behavior [PMID 16338116]
- Atp7a acts causally upstream of or within skin development (results in development of skin) [PMID 4808708]
- Atp7a acts causally upstream of or within intracellular copper ion homeostasis (occurs in fibroblast) [PMID 27591, PMID 8096378]
- Atp7a acts causally upstream of or within copper ion export (occurs in fibroblast) [PMID 6542992]
- Atp7a acts causally upstream of or within intracellular copper ion homeostasis (occurs in astrocyte) [PMID 1779648]
- Atp7a acts causally upstream of or within collagen fibril organization (occurs in aorta) [PMID 4808708]
- Atp7a acts causally upstream of or within intracellular copper ion homeostasis (occurs in choroid plexus) [PMID 9686356]
- Atp7a acts causally upstream of or within intracellular copper ion homeostasis (occurs in brainstem) [MGI:MGI:60964]
- Atp7a acts causally upstream of or within removal of superoxide radicals [PMID 16371425]
- Atp7a acts causally upstream of or within intracellular copper ion homeostasis (occurs in small intestine) [MGI:MGI:60964]
- Atp7a acts causally upstream of or within intracellular copper ion homeostasis (occurs in epithelial cell; occurs in intestine) [PMID 9686356]
- Atp7a acts causally upstream of or within collagen fibril organization [PMID 8096378]
- Atp7a acts causally upstream of or within intracellular copper ion homeostasis (occurs in lung) [PMID 3674914, PMID 7197928]
- Atp7a acts causally upstream of or within collagen fibril organization (occurs in cartilage) [PMID 8895222]
- Atp7a acts causally upstream of or within elastic fiber assembly (occurs in aorta) [PMID 16338116, PMID 3385878]
- Atp7a acts causally upstream of or within dopamine metabolic process (occurs in diencephalon) [PMID 8174230]
- Atp7a acts causally upstream of or within mitochondrion organization (occurs in Purkinje cell; occurs in cerebellum) [PMID 2288383, PMID 8009964]
- Atp7a acts causally upstream of or within norepinephrine biosynthetic process [PMID 4405722]
- Atp7a acts causally upstream of or within blood vessel development (occurs in stapedial artery) [PMID 10632785]
- Atp7a acts causally upstream of or within intracellular copper ion homeostasis (occurs in blood vessel) [PMID 9686356]
- Atp7a acts causally upstream of or within intracellular copper ion homeostasis (occurs in large intestine) [MGI:MGI:60964]
- Atp7a acts causally upstream of or within intracellular copper ion homeostasis (occurs in testis) [PMID 7197928]
- Atp7a acts causally upstream of or within pigmentation (occurs in hair) [MGI:MGI:61313]
- Atp7a acts causally upstream of or within intracellular copper ion homeostasis (occurs in pancreas) [PMID 571898]
- Atp7a acts causally upstream of or within catecholamine metabolic process (occurs in adrenal gland) [PMID 17511]
- Atp7a acts causally upstream of or within intracellular copper ion homeostasis (occurs in bone) [PMID 571898]
- Atp7a acts causally upstream of or within elastic fiber assembly (occurs in head blood vessel) [PMID 16338116]
- Atp7a acts causally upstream of or within intracellular copper ion homeostasis (occurs in thymus) [MGI:MGI:60964]
- Atp7a acts causally upstream of or within ATP metabolic process (occurs in brain) [PMID 11311799]
- Atp7a acts causally upstream of or within intracellular copper ion homeostasis (occurs in gut; occurs in gut endothelial cell) [PMID 8025644]
- Atp7a acts causally upstream of or within copper ion import (occurs in duodenum) [PMID 573619]
- Atp7a acts causally upstream of or within positive regulation of catalytic activity (input Sod3) [PMID 16371425]
- Atp7a acts causally upstream of or within intracellular copper ion homeostasis (occurs in Purkinje cell; occurs in cerebellum) [PMID 9686356]
- Atp7a acts causally upstream of or within blood vessel development (occurs in abdominal aorta) [PMID 10632785]
- Atp7a acts causally upstream of or within intracellular copper ion homeostasis (occurs in musculature) [PMID 7197928]
- Atp7a acts causally upstream of or within release of cytochrome c from mitochondria (occurs in brain) [PMID 11311799]
- Atp7a acts causally upstream of or within intracellular copper ion homeostasis (occurs in heart) [PMID 7197928]
- Atp7a acts causally upstream of or within dopamine metabolic process (occurs in hypothalamus) [PMID 1752214]
- Atp7a acts causally upstream of or within copper ion import (occurs in ileum) [PMID 573619]
- Atp7a acts causally upstream of or within extracellular matrix organization (occurs in aorta) [PMID 1115218]
- Atp7a acts causally upstream of or within elastic fiber assembly (occurs in lung alveolus) [PMID 937819]
- Atp7a acts causally upstream of or within collagen fibril organization (occurs in extraembryonic component) [PMID 16338116]
- Atp7a acts causally upstream of or within intracellular copper ion homeostasis (occurs in epithelial cell; occurs in renal tubule) [PMID 8025644]
- Atp7a acts causally upstream of or within intracellular copper ion homeostasis (occurs in cerebellum) [MGI:MGI:60964]
- Atp7a acts causally upstream of or within epinephrine metabolic process (occurs in cingulate cortex) [PMID 1752214]
- Atp7a acts causally upstream of or within intracellular copper ion homeostasis (occurs in placenta) [PMID 7873696]
- Atp7a acts causally upstream of or within cartilage development (results in development of cartilaginous joint) [PMID 8895222]
- Atp7a acts causally upstream of or within copper ion import (occurs in intestine) [PMID 573617]
- Atp7a acts causally upstream of or within positive regulation of superoxide dismutase activity [PMID 17511]
- Atp7a acts causally upstream of or within intracellular copper ion homeostasis (occurs in connective tissue) [PMID 3674914]
- Atp7a acts causally upstream of or within central nervous system neuron development [PMID 8174230]
- Atp7a acts causally upstream of or within dopamine metabolic process (occurs in brain) [MGI:MGI:71923]
- Atp7a acts causally upstream of or within peptidyl-lysine modification (occurs in aorta) [PMID 4808708]
- Atp7a acts causally upstream of or within cerebellar Purkinje cell differentiation (occurs in cerebellum; results in acquisition of features of Purkinje cell) [PMID 2473662]
- Atp7a acts causally upstream of or within obsolete L-tryptophan metabolic process (occurs in brain) [PMID 4147174]
- Atp7a acts causally upstream of or within mitochondrion organization (occurs in CNS neuron (sensu Vertebrata); occurs in cerebral cortex) [PMID 2288383]
- Atp7a acts causally upstream of or within elastic fiber assembly (occurs in limb blood vessel) [PMID 16338116]
- Atp7a acts causally upstream of or within blood vessel remodeling [PMID 16338116]
- Atp7a acts causally upstream of or within pyramidal neuron development (occurs in cortical layer V; results in development of pyramidal neuron) [PMID 2473662]
- Atp7a acts causally upstream of or within intracellular copper ion homeostasis (occurs in brain ependyma) [PMID 9686356]
- Atp7a acts causally upstream of or within peptidyl-lysine modification (occurs in skin) [PMID 4808708]
- Atp7a acts causally upstream of or within hair follicle morphogenesis [PMID 2473662]
- Atp7a acts causally upstream of or within dopamine metabolic process (occurs in cerebral cortex) [PMID 8174230]
- Atp7a acts causally upstream of or within norepinephrine biosynthetic process (occurs in brain) [PMID 4858102]
- Atp7a acts causally upstream of or within intracellular copper ion homeostasis (occurs in gut) [PMID 27591]
- Atp7a acts causally upstream of or within intracellular copper ion homeostasis [PMID 8640230]
- Atp7a acts causally upstream of or within dopamine metabolic process (occurs in thalamus) [PMID 1752214]
- Atp7a acts causally upstream of or within intracellular copper ion homeostasis (occurs in duodenum) [PMID 3674914]
- Atp7a acts causally upstream of or within intracellular copper ion homeostasis (occurs in alimentary system smooth muscle) [PMID 571898]
- Atp7a acts causally upstream of or within serotonin metabolic process (occurs in brainstem) [PMID 8174230]
- Atp7a acts causally upstream of or within dopamine metabolic process (occurs in cingulate cortex) [PMID 1752214]
- Atp7a has protein binding; input Sod3 [PMID 16371425]
- Atp7a has superoxide dismutase copper chaperone activity; occurs in fibroblast [PMID 16371425]
Other statements:
- Atp7a (located in Golgi apparatus (part of CNS neuron (sensu Vertebrata); part of hippocampus)) [PMID 15634787]
- Atp7a (located in Golgi apparatus) [GO_REF:0000008]
- Atp7a (located in cytoplasmic vesicle (part of hippocampus; part of CNS neuron (sensu Vertebrata))) [PMID 15634787]
- Atp7a (located in membrane (part of liver)) [PMID 9215672]
- Atp7a (located in membrane (part of metanephros)) [PMID 9215672]
- Atp7a (located in membrane) [GO_REF:0000008]
- Atp7a (located in membrane) [PMID 15634671]
- Atp7a (located in neuron projection (part of hippocampus; part of CNS neuron (sensu Vertebrata))) [PMID 15634787]
- Atp7a (located in neuronal cell body (part of Bergmann glial cell; part of cerebellum)) [PMID 15634671]
- Atp7a (located in plasma membrane (part of fibroblast)) [PMID 10332039]
- Atp7a (located in trans-Golgi network (part of fibroblast)) [PMID 12488345]
- Atp7a (located in trans-Golgi network (part of hippocampus; part of CNS neuron (sensu Vertebrata))) [PMID 17003121]
- Atp7a (located in trans-Golgi network) [GO_REF:0000008]
- CNS neuron (sensu Vertebrata)
- cytoplasmic vesicle (part of hippocampus) [PMID 17003121]